POU4F1 (POU class 4 homeobox 1)
Homo sapiens, OmniPath curated transcription factor targets

Targets, with the resources that list them (2):
- HPSE (heparanase): CollecTRI, DoRothEA, TRRUST; PMID 16112651
- HSP90AA1 (heat shock protein 90 alpha family class A member 1): CollecTRI, DoRothEA, GEREDB, TRRUST; PMID 15818685
